Gene network analysis of top HHT associated genes
Identification of genetic variants or genes that are associated with Homoharringtonine (HHT) response through a genome-wide association study in human lymphoblastoid cell lines (LCLs). Yin Tong, et al. Front Genet. 2014;5:465. PMC4292778, Figure 4

Gene network analysis of top HHT associated genes. Ingenuity pathway analysis was performed. Each node in the network represents a gene and edge represents a relationship, the pink colored nodes in the network are the significant genes that are correlated with HHT AUC phenotype.

Candidate Homo sapiens genes, from OCR of the figure and alias matching: NAP1L1, SERPINB9, CASP12, PAWR, AKR1B1, CASP2, BANK1, NRF1, SPRY4, UNK, FADD, EBF1, CBS, PRDX3, SCD5, TRAF5, AICDA, SIRT4, STX6
